Olfr872 (MGI:MGI:3030706)
Organism: Mus musculus
Type: Gene Ontology causal activity model

Annotated activities:
- Or7e176 acts causally upstream of or within sensory perception of smell [PMID 14611657]
- Or7e176 acts causally upstream of or within G protein-coupled receptor signaling pathway [PMID 14611657]
- Or7e176 has olfactory receptor activity [PMID 14611657]
Other statements:
- Or7e176 (located in membrane) [PMID 14611657]